MNXR148924: dihydrochelirubine,[reduced NADPH---hemoprotein reductase]:oxygen oxidoreductase (12-hydroxylating)

Reaction: dihydrochelirubine + [Reduced NADPH---hemoprotein reductase] + O2 = 12-hydroxydihydrochelirubine + [Oxidized NADPH---hemoprotein reductase] + H2O
Not balanced or not checked.
EC numbers: 1.14.14.101 (dihydrochelirubine 12-monooxygenase)

The same reaction in each source database:
- KEGG R04708 (dihydrochelirubine,[reduced NADPH---hemoprotein reductase]:oxygen oxidoreductase (12-hydroxylating)): Dihydrochelirubine + [Reduced NADPH---hemoprotein reductase] + Oxygen <=> 12-Hydroxydihydrochelirubine + [Oxidized NADPH---hemoprotein reductase] + H2O
